Pathway figure: Proposed schematic for events involved in p300/Beta-catenin- and CCN-dependent alveolar epithelial repair
Paper: β-Catenin and CCNs in lung epithelial repair. William E. Lawson, et al. Am J Physiol Lung Cell Mol Physiol. 2013 May 1;304(9):L579-L581. PMC3652019, F1

Caption: Proposed schematic for events involved in p300/β-catenin- and CCN-dependent alveolar epithelial repair. Pathogen-associated molecular patterns (PAMPs) such as lipopolysaccharide (LPS) create a chemokine gradient, including keratinocyte chemokine (KC), that recruits neutrophils to migrate through the alveolar epithelial layer, leading to neutrophil elastase (NE)-dependent cleavage of E-cadherin (ECad) and release of β-catenin (βcat) into the cytoplasm. With nuclear translocation, β-catenin can then bind to lymphoid enhancer factor-1/T-cell factor (LEF-1/TCF) and other cofactors. p300/β-catenin-dependent transcription results in expression of targets promoting epithelial repair, a process which is promoted further when binding of β-catenin to cAMP-response element binding protein (CBP) is inhibited (for example, by the small molecule ICG-001). Among the many downstream targets of the p300/β-catenin axis, the CCN proteins Wnt-inducible signaling pathway protein 1 (WISP1) and cysteine-rich angiogenic inducer 61 (Cyr61) are expressed by epithelial cells in areas of injury, promoting repair of the alveolar epithelial cell layer.
